Possible Homo sapiens genes, matched automatically to the figure's text: G6PD, ASNS, GCLC, CTH, GCLM, PHGDH, PSAT1, PSPH, CBS, GSS, MTHFD1, GSR, PEPC, SHMT2, MTHFD2, ATF4

Caption: Cooperative regulation of genes involved in glutathione (GSH) and NADPH synthesis by Nrf2 and ATF4. Carnosic acid activates both Nrf2 and ATF4 and induces antioxidant genes and genes involved in amino acid synthesis/transport and GSH synthesis. The contributions of Nrf2 and ATF4 to the gene activation were analyzed by knockdown of Nrf2 or ATF4 and shown with color characters ([] and our unpublished observation). Induction of cystine transporter xCT and GSH synthetic enzymes (GCLC, GCLM, GSS, and GSR) was dependent on both Nrf2 and ATF4 (genes indicated with blue). Genes involved in serine synthesis (PHGDH, PSAT1, and PSPH), transsulfuration (CBS and CTH), folate cycle (SHMT2 and MTHFD2), and asparagine synthase (ASNS) and Ala/Ser/Cys/Thr transporter-1 and -2 (ASCT1/2) are dependent on only ATF4 and indicated with red. Colored genes are also up-regulated in HSA-UCP1-Tg mice [] except for ASCT1 and additionally include G6PD, PEPCK-C, PEPCK-M and MTHFD1 (indicted with black). G6PD is a rate-limiting enzyme of pentose phosphate pathway (PPP) that supplies NADPH and is known as an Nrf2 target gene []. PEPCKs may redirect TCA cycle metabolites to Ser synthetic pathway and are reported as ATF4-regulated genes [,]. Folate cycle converts Ser to Gly and up-regulation of mitochondrial SHMT2 and MTHFD2 may increase mitochondrial NADPH [].
Paper: Regulation of Nrf2 by Mitochondrial Reactive Oxygen Species in Physiology and Pathology. Shuya Kasai, et al. Biomolecules. 2020 Feb;10(2):320. PMC7072240, Figure 6
Pathway figure: Cooperative regulation of genes involved in glutathione (GSH) and NADPH synthesis by Nrf2 and ATF4
